Formaldehyde assimilation via RuMP pathway in Staphylococcus saprophyticus subsp. saprophyticus (strain ATCC 15305 / DSM 20229 / NCIMB 8711 / NCTC 7292 / S-41)

Class: One-carbon metabolism

Sub-pathway: D-fructose 6-phosphate from D-ribulose 5-phosphate and formaldehyde
Step 1 of 2: 3-hexulose-6-phosphate synthase 1, gene SSP1619, UniProt Q49WT7, EC 4.1.2.43
  D-ribulose 5-phosphate + formaldehyde = D-arabino-hex-3-ulose 6-phosphate [RHEA:25201]
Step 1 of 2: 3-hexulose-6-phosphate synthase 2, gene SSP1626, UniProt Q49WT0, EC 4.1.2.43
  D-ribulose 5-phosphate + formaldehyde = D-arabino-hex-3-ulose 6-phosphate [RHEA:25201]
Step 1 of 2: 3-hexulose-6-phosphate synthase 3, gene SSP2148, UniProt Q49VB7, EC 4.1.2.43
  D-ribulose 5-phosphate + formaldehyde = D-arabino-hex-3-ulose 6-phosphate [RHEA:25201]
